A KEGG ortholog group

Reactions catalysed
  L-Rhamnonate <=> 2-Dehydro-3-deoxy-L-rhamnonate + H2O (R03774)

Pathways
  Fructose and mannose metabolism (map00051)
  Metabolic pathways (map01100)
  Microbial metabolism in diverse environments (map01120)

Functional classification
  Enzymes > 4. Lyases > 4.2  Carbon-oxygen lyases > 4.2.1  Hydro-lyases > 4.2.1.90  this ortholog

This ortholog is L-rhamnonate dehydratase.
KEGG ortholog K12661
Symbol: LRA3, rhmD
EC: 4.2.1.90

Genes in model organisms
  Escherichia coli K-12 MG1655: rhmD

Cross-references
  COG: COG4948
  GO: 0050032

References
  Rakus JF et al. Evolution of enzymatic activities in the enolase superfamily: L-rhamnonate dehydratase. Biochemistry 47:9944-54 (2008) doi:10.1021/bi800914r
  Watanabe S et al. Eukaryotic and bacterial gene clusters related to an alternative pathway of nonphosphorylated L-rhamnose metabolism. J Biol Chem 283:20372-82 (2008) doi:10.1074/jbc.M801065200
  Reinhardt A et al. l-Rhamnose catabolism in archaea. Mol Microbiol 111:1093-1108 (2019) doi:10.1111/mmi.14213
